# Transferred to 1.14.18.9
EC 1.14.13.72
Class: Oxidoreductases > Acting on paired donors, with incorporation or reduction of molecular oxygen > With NADH or NADPH as one donor, and incorporation of one atom of oxygen into the other donor

Reactions in KEGG:
* 4,4-Dimethyl-5alpha-cholest-7-en-3beta-ol + 3 NADPH + 3 H+ + 3 Oxygen <=> 3beta-Hydroxy-4beta-methyl-5alpha-cholest-7-ene-4alpha-carboxylate + 3 NADP+ + 4 H2O (R10058)

Comment:
* Transferred entry: methylsterol monooxygenase. Now classified as EC 1.14.18.9, methylsterol monooxygenase

History:
* EC 1.14.13.72 created 1972 as EC 1.14.99.16, transferred 2002 to EC 1.14.13.72, deleted 2017
